# FGA
Type: protein
Organism: Homo sapiens
Identifier: P02671
Protein name: Fibrinogen alpha chain

Curated causal relations that act on it:
- AIIB/b3 integrin (complex: ITGB3, ITGA2B) up-regulates the activity of FGA by binding.
  Evidence (PMID 16418530; Homo sapiens, blood platelet): In response to agonist stimulation, the αIIbβ3 integrin on platelets is converted to an active conformation that binds fibrinogen and mediates platelet aggregation.
- MMP12 (Macrophage metalloelastase) destabilizes FGA by cleavage at Leu433 (REYHTEKlVTSKGDK), Ala20 (VVGTAWTaDSGEGDF), Phe540 (FSPMLGEfVSETESR).
  Evidence (PMID 10930399; in vitro): Matrix metalloproteinases collagenase-2, macrophage elastase, collagenase-3, and membrane type 1-matrix metalloproteinase impair clotting by degradation of fibrinogen and factor XII  We have now investigated the role of collagenase-2 (MMP-8), macrophage elastase (MMP-12), collagenase-3 (MMP-13), and membrane type 1-matrix metalloproteinase (MT1-MMP, MMP-14) in the degradation of fibrinogen and Factor XII of the plasma clotting system.  Fibrinogen was subjected to MMP-cleavage, and the resulting fragments were isolated. The amino acid sequences were determined by automated Edman degradation. MMP-12 20ADSGEGD a-chain  540FVSETESRG a-chain 433LVTSKGDK a-chain
- MMP13 (Collagenase 3) destabilizes FGA by cleavage at Ala20 (VVGTAWTaDSGEGDF), Leu442 (TSKGDKElRTGKEKV).
  Evidence (PMID 10930399; in vitro): Matrix metalloproteinases collagenase-2, macrophage elastase, collagenase-3, and membrane type 1-matrix metalloproteinase impair clotting by degradation of fibrinogen and factor XII  We have now investigated the role of collagenase-2 (MMP-8), macrophage elastase (MMP-12), collagenase-3 (MMP-13), and membrane type 1-matrix metalloproteinase (MT1-MMP, MMP-14) in the degradation of fibrinogen and Factor XII of the plasma clotting system. MMP-13 27YVATRDN g-chain  20ADSGEGD a-chain  124RNSVDXLNXN b-chain  442LRTGKEKV a-chain
- MMP14 (Matrix metalloproteinase-14) destabilizes FGA by cleavage at Phe117 (MEILRGDfSSANNRD), Leu105 (NNKDSHSlTTNIMEI), Leu433 (REYHTEKlVTSKGDK).
  Evidence (PMID 10930399; in vitro): Matrix metalloproteinases collagenase-2, macrophage elastase, collagenase-3, and membrane type 1-matrix metalloproteinase impair clotting by degradation of fibrinogen and factor XII  We have now investigated the role of collagenase-2 (MMP-8), macrophage elastase (MMP-12), collagenase-3 (MMP-13), and membrane type 1-matrix metalloproteinase (MT1-MMP, MMP-14) in the degradation of fibrinogen and Factor XII of the plasma clotting system. MMP-14 27YVATRDN g-chain  105XDAATLKSR g-chain   92LTYNPDES g-chain  105LTTNIXEXL a-chain 433LVTSKGDKE a-chain  117FXSANNRD a-chain
- MMP8 (Neutrophil collagenase) destabilizes FGA by cleavage at Ala20 (VVGTAWTaDSGEGDF), Leu442 (TSKGDKElRTGKEKV).
  Evidence (PMID 10930399; in vitro): Matrix metalloproteinases collagenase-2, macrophage elastase, collagenase-3, and membrane type 1-matrix metalloproteinase impair clotting by degradation of fibrinogen and factor XII  We have now investigated the role of collagenase-2 (MMP-8), macrophage elastase (MMP-12), collagenase-3 (MMP-13), and membrane type 1-matrix metalloproteinase (MT1-MMP, MMP-14) in the degradation of fibrinogen and Factor XII of the plasma clotting system.  Fibrinogen was subjected to MMP-cleavage, and the resulting fragments were isolated. The amino acid sequences were determined by automated Edman degradation. MMP-8 20ADSGEGD a-chain   442LRTGKEKV a-chain